MNXR105760: Y+LAT2 Utilized transport

Reaction: L-asparagine [side 1] + Na(+) [side 1] + L-methionine [side 2] = L-asparagine [side 2] + Na(+) [side 2] + L-methionine [side 1]
Mass and charge balanced. Transport between compartments.
Compounds:
- L-asparagine (MNXM1107821; chebi:58048), C4H8N2O3, charge 0, SMILES NC(=O)C[C@H]([NH3+])C(=O)[O-]
- Na(+) (MNXM27; chebi:29101), Na, charge 1, SMILES [Na+]
- L-methionine (MNXM738804; chebi:57844), C5H11NO2S, charge 0, SMILES CSCC[C@H]([NH3+])C(=O)[O-]

The same reaction in each source database:
- BiGG r1841 (Y+LAT2 Utilized transport): L-Asparagine [cytosol] + Sodium [cytosol] + L-Methionine [extracellular] = L-Methionine [cytosol] + L-Asparagine [extracellular] + Sodium [extracellular]
- VMH r1841: Sodium [extracellular] + L-asparagine [extracellular] + L-methionine [cytosol] => Sodium [cytosol] + L-asparagine [cytosol] + L-methionine [extracellular]
